pyruvate fermentation to propanoate I (MetaCyc pathway)

8 reactions in ModelSEED biochemistry, ordered through shared intermediates.

1. NAD + L-Malate <=> NADH + Oxaloacetate + H+
  (S)-malate:NAD+ oxidoreductase, rxn00248; EC 1.1.1.299, 1.1.1.37; dG'0 5.6 +/- 1.1 kcal/mol (openTECR)
2. Pyruvate + D-methylmalonyl-CoA <=> Oxaloacetate + Propionyl-CoA
  (S)-2-Methyl-3-oxopropanoyl-CoA:pyruvate carboxyltransferase, rxn00678; EC 2.1.3.1; dG'0 0.4 +/- 0.0 kcal/mol (openTECR)
3. Succinate + Propionyl-CoA <=> Succinyl-CoA + Propionate
  RXN0-268.c, rxn09174; EC 2.8.3.-
4. L-methylmalonyl-CoA <=> Succinyl-CoA
  (R)-Methylmalonyl-CoA CoA-carbonylmutase, rxn00602; EC 5.4.99.2; dG'0 -1.8 +/- 0.1 kcal/mol (openTECR)
5. L-Malate <=> H2O + Fumarate
  (S)-malate hydro-lyase (fumarate-forming), rxn00799; EC 4.2.1.2; dG'0 0.9 +/- 0.1 kcal/mol (openTECR)
6. Fumarate + Menaquinols <=> Succinate + Menaquinones
  FRD, rxn20745; EC 1.3.5.4
7. (nothing) => L-methylmalonyl-CoA
  unnamed reaction, rxn47473
8. L-methylmalonyl-CoA <=> D-methylmalonyl-CoA
  Methylmalonyl-CoA epimerase, rxn01996; EC 5.1.99.1; dG'0 -0.0 +/- 0.0 kcal/mol (openTECR)

Classes: Pyruvate Fermentation to Propanoate; Fermentation to Propanoate; L-glutamate Degradation; Fermentation of Pyruvate; Fermentation to Short-Chain Fatty Acids; ; Proteinogenic Amino Acid Degradation; Amino Acid Degradation; Generation of Precursor Metabolite and Energy; Degradation/Utilization/Assimilation

Contained in: L-glutamate degradation VIII (to propanoate)